2,4,6-Trinitrotoluene (anaerobic) degradation pathway (EAWAG Biocatalysis/Biodegradation Database)

2,4,6-Trinitrotoluene is a yellow, odorless solid that does not occur naturally in the environment. It is commonly known as TNT and is an explosive used in military shells, bombs, and grenades, in industrial uses, and in underwater blasting. TNT production in the United State occurs solely at military arsenals. Accidental release of TNT has contaminated groundwater and soil at numerous munition manufacturing sites. The U.S. EPA has listed TNT as a priority pollutant and has recommended its removal from contaminated sites. TNT is toxic to algae and invertebrates and chronic exposure to TNT by humans causes harmful health effects, including anemia and abnormal liver function, cataract development, and skin irritation. The EPA has determined that TNT is a possible human carcinogen, based on animal studies. This page shows only its anaerobic pathway. The aerobic degradation of trinitrotoluene is documented elsewhere in the UM-BBD.
Few enzymes have been isolated which catalyze the reactions in these pathways. Indeed, most of the reactions are catalyzed by "non-specific" NAD(P)H dependent nitroreductases and are uncharacterized. The last reduction steps to produce triaminotoluene occur only under anaerobic conditions and enzymes which can catalyze these reactions have been found in Desufovibrio sp., Clostridium pasteurianum, and Moorella thermoacetica. They are listed below in the pathway map. A disulfite reductase capable of catalyzing the final reduction to triaminotoluene has only been found in Desulfovibrio sp. There are very few example of TNT mineralization or transformation to a compound in intermediate metabolism by a pure bacterial culture. Generally mineralization is only detected with bacterial consortia. Many of the products of TNT biodegradation are highly reactive and covalently bind to cellular components and any solid supports (such as soil) present in the culture. The latter prevents or prolongs the mineralization process, but also hinders a further spread of TNT contaminants. Several authors have noted the formation of, as yet, unidentified compounds from TNT biodegradation. These have not been included in either the aerobic or anaerobic pathway maps. Prof R. Crawford and co-workers have also identified an adduct formed from methyl glyoxyl and triaminotoluene, however they suggest this product is not a main stream pathway intermediate, but a product produced by a side reaction related to clostridial fermentation.
The following is a text-format trinitrotoluene degradation pathway. Organisms which can initiate each pathway are given, however they do not all carry out every pathway reaction. When this is the case, the organisms which can carry out a particular reaction are noted. If no organisms are listed for a reaction, the organism(s) listed for the preceding reaction(s) also carry it out. Follow the links for more information on compounds or reactions.
|--------------------------------------
Trinitrotoluene         Trinitrotoluene                   Trinitrotoluene      Trinitrotoluene
C. pasteurianum      anaerobic consortia
anaerobic consortia     M. thermoacetica            |                                                                                                            |
|                       Desulfovibrio sp.                 Desulfovibrio sp.           |
|                       C. sordellii ATCC 9714                   |                    |
|                       C. bifermentans KMR-1                    |                    |
|                       C. bifermentans ATCC 638                 |                    |
|                       C. sporogenes ATCC 11437                 |                    |
|                       L. acidophilus                           |                    |
|                       L. casei                                 |                    |
|                       L. delbrueckii subsp. lactis             |                    |
|                       E. coli                                  |                    |
|                       S. choleraesuis                          |                    |
|                              |                                 |                    |
| nitrobenzene                 | non-specific                    | non-specific       | non-specific
| nitroreductase               | NAD(P)H                         | NAD(P)H            | NAD(P)H
|                              | nitroreductase                  | nitroreductase     | nitroreductase
|                              |                                 |                    |
v                              |                                 |                    v
4-Hydroxylamino-               |                                 |             2-Hydroxylamino-
2,6-dinitrotoluene             |                                 |            4,6-dinitrotoluene
|           \                  |                                 |                /
| C. aceto   \                 |                                 |               /
| butylicum   \ non-specific   |                                 |              / non-specific
|              \ NAD(P)H       |                                 |             / NAD(P)H
| nitrobenzene  \ nitro-       |                                 |            / nitroreductase
| nitroreductase \ reductase   |                                 |           /
|                 \            |                                 |          /
v                  \           v                                 v         /
2,4-Dihydroxyl-    4-Amino-2,6-dinitro                 2-Amino-4,6-dinitro-
amino-6-nitro-         toluene                             toluene
toluene                         \                        /
|                                \                      /
|                    non-specific \                    / non-specific
v A                        NAD(P)H \                  / NAD(P)H
|                    nitroreductase \                / nitroreductase
|                                    \              /
v                                     \            /
2-Amino-5-hydroxyl-                    2,4-Diamino-
4-hydroxylamino-6-                    6-nitrotoluene
nitrotoluene                               |          \
Organisms known to start this pathway: Clostridium acetobutylicumW/Z-1T; Clostridium bifermentans ATCC 638; Clostridium bifermentans KMR-1; Clostridium pasteurianum; Clostridium sordellii ATCC 9714; Clostridium sporogenes ATCC 11437; Desulfovibrio sp.; Escherichia coli; Lactobacillus acidophilus; Lactobacillus casei; Lactobacillus delbrueckii; Moorella thermoacetica; Salmonella choleraesuis.

Reactions in order from the starting compound:
1. 2,4,6-Trinitrotoluene (Cc1c(cc(cc1[N+]([O-])=O)[N+]([O-])=O)[N+]([O-])=O) + 3NAD(P)H + 3H+ => 4-Amino-2,6-dinitrotoluene (Cc1c(cc(N)cc1[N+]([O-])=O)[N+]([O-])=O) + 3NAD(P)+ + 2H2O; catalysed by NAD(P)H nitroreductase (EC 1.7.1.-); rule bt0080: Nitroaromatic to Aminoaromatic; reference: Alvarez MA, Kitts CL, Botsford JL, Unkefer PJ. Can J Microbiol (1995) 41(11): 984-91.
2. 2,4,6-Trinitrotoluene (Cc1c(cc(cc1[N+]([O-])=O)[N+]([O-])=O)[N+]([O-])=O) + 2NADPH + 2H+ => 4-Hydroxylamino-2,6-dinitrotoluene (Cc1c(cc(NO)cc1[N+]([O-])=O)[N+]([O-])=O) + 2NADP+ + H2O; catalysed by nitrobenzene nitroreductase (EC 1.7.1.-); rule bt0078: Nitrobenzenoid to Hydroxylaminobenzenoid; reference: Fiorella PD, Spain JC. Appl Environ Microbiol (1997) 63(5): 2007-2015.
3. 2,4,6-Trinitrotoluene (Cc1c(cc(cc1[N+]([O-])=O)[N+]([O-])=O)[N+]([O-])=O) + 2NAD(P)H + 2H+ => 2-Hydroxylamino-4,6-dinitrotoluene (Cc1c(NO)cc(cc1[N+]([O-])=O)[N+]([O-])=O) + 2NAD(P)+ + H2O; catalysed by NAD(P)H nitroreductase (EC 1.7.1.-); rule bt0078: Nitrobenzenoid to Hydroxylaminobenzenoid; reference: Vorbeck C, Lenke H, Fischer P, Spain JC, Knackmuss HJ. Appl Environ Microbiol (1998) 64(1): 246-252.
4. 2,4,6-Trinitrotoluene (Cc1c(cc(cc1[N+]([O-])=O)[N+]([O-])=O)[N+]([O-])=O) + 3NAD(P)H + 3H+ => 2-Amino-4,6-dinitrotoluene (Cc1c(N)cc(cc1[N+]([O-])=O)[N+]([O-])=O) + 3NAD(P)+ + 2H2O; catalysed by NAD(P)H nitroreductase (EC 1.7.1.-); rule bt0080: Nitroaromatic to Aminoaromatic; reference: Martin JL, Comfort SD, Shea PJ, Kokjohn TA, Drijber RA. Can J Microbiol (1997) 43(5): 447-55.
5. 4-Amino-2,6-dinitrotoluene (Cc1c(cc(N)cc1[N+]([O-])=O)[N+]([O-])=O) + 3NAD(P)H + 3H+ => 2,4-Diamino-6-nitrotoluene (Cc1c(N)cc(N)cc1[N+]([O-])=O) + 3NAD(P)+ + 2H2O; catalysed by NAD(P)H nitroreductase (EC 1.7.1.-); rule bt0080: Nitroaromatic to Aminoaromatic; reference: Martin JL, Comfort SD, Shea PJ, Kokjohn TA, Drijber RA. Can J Microbiol (1997) 43(5): 447-55.
6. 4-Hydroxylamino-2,6-dinitrotoluene (Cc1c(cc(NO)cc1[N+]([O-])=O)[N+]([O-])=O) + 2NADPH + 2H+ => 2,4-Dihydroxylamino-6-nitrotoluene (Cc1c(NO)cc(NO)cc1[N+]([O-])=O) + 2NADP+ + H2O; catalysed by nitrobenzene nitroreductase (EC 1.7.1.-); rule bt0078: Nitrobenzenoid to Hydroxylaminobenzenoid; reference: Fiorella PD, Spain JC. Appl Environ Microbiol (1997) 63(5): 2007-2015.
7. 4-Hydroxylamino-2,6-dinitrotoluene (Cc1c(cc(NO)cc1[N+]([O-])=O)[N+]([O-])=O) + NAD(P)H + H+ => 4-Amino-2,6-dinitrotoluene (Cc1c(cc(N)cc1[N+]([O-])=O)[N+]([O-])=O) + NAD(P)+ + H2O; catalysed by NAD(P)H nitroreductase (EC 1.7.1.-); rule bt0035: aromatic Hydroxylamine to aromatic Amine; reference: Vorbeck C, Lenke H, Fischer P, Spain JC, Knackmuss HJ. Appl Environ Microbiol (1998) 64(1): 246-252.
8. 2-Hydroxylamino-4,6-dinitrotoluene (Cc1c(NO)cc(cc1[N+]([O-])=O)[N+]([O-])=O) + NAD(P)H + H+ => 2-Amino-4,6-dinitrotoluene (Cc1c(N)cc(cc1[N+]([O-])=O)[N+]([O-])=O) + NAD(P)+ + H2O; catalysed by NAD(P)H nitroreductase (EC 1.7.1.-); rule bt0035: aromatic Hydroxylamine to aromatic Amine; reference: Gilcrease PC, Murphy VG. Appl Environ Microbiol (1995) 61(12): 4209-14.
9. 2-Amino-4,6-dinitrotoluene (Cc1c(N)cc(cc1[N+]([O-])=O)[N+]([O-])=O) + 3NAD(P)H + 3H+ => 2,4-Diamino-6-nitrotoluene (Cc1c(N)cc(N)cc1[N+]([O-])=O) + 3NAD(P)+ + 2H2O; catalysed by NAD(P)H nitroreductase (EC 1.7.1.-); rule bt0080: Nitroaromatic to Aminoaromatic; reference: Alvarez MA, Kitts CL, Botsford JL, Unkefer PJ. Can J Microbiol (1995) 41(11): 984-91.
10. 2,4-Diamino-6-nitrotoluene (Cc1c(N)cc(N)cc1[N+]([O-])=O) + 4H+ + 4e- => 2,4-Diamino-6-hydroxylaminotoluene (Cc1c(N)cc(N)cc1NO) + H2O; catalysed by hydrogenase (EC 1.12.7.2); rule bt0078: Nitrobenzenoid to Hydroxylaminobenzenoid; reference: Preuss A, Fimpel J, Diekert G. Arch Microbiol (1993) 159(4): 345-53.
11. 2,4-Diamino-6-nitrotoluene (Cc1c(N)cc(N)cc1[N+]([O-])=O) + 4H+ + 4e- => 2,4-Diamino-6-hydroxylaminotoluene (Cc1c(N)cc(N)cc1NO) + H2O; catalysed by carbon monoxide dehydrogenase (EC 1.2.99.2); rule bt0078: Nitrobenzenoid to Hydroxylaminobenzenoid; reference: Preuss A, Fimpel J, Diekert G. Arch Microbiol (1993) 159(4): 345-53.
12. 2,4-Diamino-6-nitrotoluene (Cc1c(N)cc(N)cc1[N+]([O-])=O) + 6H+ + 6e- => 2,4,6-Triaminotoluene (Cc1c(N)cc(N)cc1N) + 2H2O; catalysed by no enzyme named; rule bt0080: Nitroaromatic to Aminoaromatic; reference: Ederer MM, Lewis TA, Crawford RL. J Ind Microbiol Biotechnol (1997) 18(2-3): 82-8.
13. 2,4-Dihydroxylamino-6-nitrotoluene (Cc1c(NO)cc(NO)cc1[N+]([O-])=O) + H+ + e- => 2-Amino-5-hydroxyl-4-hydroxylamino-6-nitrotoluene (Cc1c(N)cc(NO)c(O)c1[N+]([O-])=O); catalysed by no enzyme named; rule bt0035: aromatic Hydroxylamine to aromatic Amine; rule bt0012: monosubstituted Benzenoid to Add m-OH; reference: Hughes, J. B., Wang, C., Yesland, K., Richardson, A., Bhadra, R., Bennett, G., & Rudolph, F. (1998). Environmental Science and Technology, 32, 494-500.
14. 2,4-Diamino-6-hydroxylaminotoluene (Cc1c(N)cc(N)cc1NO) + 2H+ + 2e- => 2,4,6-Triaminotoluene (Cc1c(N)cc(N)cc1N) + H2O; catalysed by dissimilatory sulfite reductase (EC 1.8.99.5); rule bt0035: aromatic Hydroxylamine to aromatic Amine; reference: Preuss A, Fimpel J, Diekert G. Arch Microbiol (1993) 159(4): 345-53.
15. 2,4,6-Triaminotoluene (Cc1c(N)cc(N)cc1N) + 3H+ + 3H2O => 2,4,6-Trihydroxytoluene (Cc1c(O)cc(O)cc1O) + 3NH4+; catalysed by no enzyme named; reference: Funk SB, Roberts DJ, Crawford DL, Crawford RL. Appl Environ Microbiol (1993) 59(7): 2171-7.
16. 2,4,6-Trihydroxytoluene (Cc1c(O)cc(O)cc1O) + 2H+ + 2e- => 4-Hydroxytoluene (Cc1ccc(O)cc1) + 2H2O; catalysed by no enzyme named; reference: Funk SB, Roberts DJ, Crawford DL, Crawford RL. Appl Environ Microbiol (1993) 59(7): 2171-7.
Shares reactions with the pathways: Trinitrotoluene.

Text map:
                                           |           \ hydrogenase or
                                           |            \ carbon monoxide dehydrogenase or
                                         B |             \ pyruvate:ferredoxin oxidoreductase
                                           |              \
                     C. sordelli ATCC 9714 |               \
                     C. bifermentans KMR-1 v        2,4-Diamino-6-hydroxyl-
                  C. bifermentans ATCC 638 |              aminotoluene
                  C. sporogenes ATCC 11437 |                /
                                           |               /
                                           |              / dissimilatory
                                           |             / sulfite reductase
                                           |            /
                                           v           /
                                           2,4,6-Triamino-
                                               toluene
                                                  |
                                                  | anaerobic consortia
                                                  v
                                                  | C
                                                  |
                                                  v
                                       2,4,6-Trihydroxytoluene
                                                  |
                                                  |
                                                  v D
                                                  |
                                                  |
                                                  v
                                          4-Hydroxytoluene ----------------------+
                                                  |                              |
                                                  |                              |
                                                  v                              |
                                                  |                              |
                                                  |                              |
                                                  v                              v
                                     Uncharacterized organic acids            to the
                                                                              Toluene
                                                                              Pathway